Pathway: heme A biosynthesis
Organism: Beijerinckia indica subsp. indica (strain ATCC 9039 / DSM 1715 / NCIMB 8712)

Class: Porphyrin-containing compound metabolism

Sub-pathway: heme A from heme O
Step 1 of 1: Heme A synthase, gene ctaA (Bind_0808), UniProt B2IH44, EC 1.17.99.9
  Fe(II)-heme o + 2 A + H2O => Fe(II)-heme a + 2 AH2 [RHEA:63388]
  Cofactors: heme b
  Location: Cell membrane; Multi-pass membrane protein
  Evidence for the pathway: by sequence model
